Receptor: IL10RA
Organism: Homo sapiens
Protein name: Interleukin-10 receptor subunit alpha

Ligands in cell-cell communication lists:
IL10 (Interleukin-10): listed by Baccin 2019 (via LIANA), CellCall (via LIANA), CellTalkDB, ConnectomeDB2025, EMBRACE (via LIANA), Guide to Pharmacology (via LIANA), Kirouac 2010 (via LIANA), LRdb, NicheNet v1, NicheNet v2, OmniPath ligrecextra, Pavlicev 2017, Qiao 2014, Ramilowski 2015, Raredon 2019, connectomeDB2020, iTALK; secreted ligand; literature supported; stimulation; cytokine; Interleukins; PMID 12974481, 11485736, 8248239, 8897595, 11717514, 10231374, 7759550, 11591769, 9568901, 15837194, 26260587, 21071413, 20462497, 10788470, 12513909, 19161426, 8120391, 17208301, 10347215, 33737461, 17145710, 23331499
IL22 (Interleukin-22): listed by Baccin 2019 (via LIANA), CellCall (via LIANA), CellTalkDB, LIANA consensus, LRdb, NicheNet v1, NicheNet v2, OmniPath ligrecextra, Ramilowski 2015, connectomeDB2020, iTALK; secreted ligand; literature supported; stimulation; cytokine; PMID 10875937, 58985
IL10RB (Interleukin-10 receptor subunit beta): listed by Cellinker (via LIANA), HPMR (via LIANA)